Target: BOLA1
Organism: Homo sapiens
Identifier: Q9Y3E2
Protein name: BolA-like protein 1

Regulation collected from pathway and interaction resources:
1. FOXP3 (Forkhead box protein P3) regulates transcription of BOLA1 [HTRIdb; PMID 20554955]
2. Binding partners, no direction known: BIRC2 [HuRI, InnateDB, IntAct; PMID 25416956, 31515488, 32296183]; GLRX3 [HINT, HuRI, IntAct; PMID 33961781, 25416956, 29892012, 32296183]; GLRX5 [HINT, IntAct; PMID 27499296, 27532772, 27532773, 33961781]; RGS20 [HINT, SPIKE; PMID 17353931, 33961781, 17145710]

Intercellular roles and location: intracellular